# octanol
Type: metabolite

Targets:
Cx23 [GJE1] (inhibitor, non-selective; human)
Cx25 [GJB7] (inhibitor, non-selective; human)
Cx26 [GJB2] (inhibitor, non-selective; human)
Cx30 [GJB6] (inhibitor, non-selective; human)
Cx30.2 [GJC3] (inhibitor, non-selective; human)
Cx30.3 [GJB4] (inhibitor, non-selective; human)
Cx31 [GJB3] (inhibitor, non-selective; human)
Cx31.1 [GJB5] (inhibitor, non-selective; human)
Cx31.9 [GJD3] (inhibitor, non-selective; human)
Cx32 [GJB1] (inhibitor, non-selective; human)
Cx36 [GJD2] (inhibitor, non-selective; human)
Cx37 [GJA4] (inhibitor, non-selective; human)
Cx40 [GJA5] (inhibitor, non-selective; human)
Cx40.1 [GJD4] (inhibitor, non-selective; human)
Cx43 [GJA1] (inhibitor, non-selective; human)
Cx45 [GJC1] (inhibitor, non-selective; human)
Cx46 [GJA3] (inhibitor, non-selective; human)
Cx47 [GJC2] (inhibitor, non-selective; human)
Cx50 [GJA8] (inhibitor, non-selective; human)
Cx59 [GJA9] (inhibitor, non-selective; human)
Cx62 [GJA10] (inhibitor, non-selective; human)